chromodomain-helicase-DNA-binding protein 1-like
KEGG ortholog K20092
Symbol: CHD1L
EC: 5.6.2.-

Functional classification
KEGG Orthology (KO) > Brite Hierarchies > Protein families: genetic information processing > Chromosome and associated proteins
Chromosome and associated proteins > Eukaryotic type > Chromatin remodeling factors > Other chromatin remodeling factors

Genes in model organisms
Homo sapiens (human): CHD1L
Mus musculus (house mouse): Chd1l
Arabidopsis thaliana (thale cress): ASG3
Rattus norvegicus (rat): Chd1l
Danio rerio (zebrafish): chd1l
Oryza sativa japonica (Japanese rice): 4331290

Cross-references
GO: 0003678

References
Ahel D et al. Poly(ADP-ribose)-dependent regulation of DNA repair by the chromatin remodeling enzyme ALC1. Science 325:1240-3 (2009) doi:10.1126/science.1177321
